Curated chemical-gene interactions, Comparative Toxicogenomics Database
Organism: Mytilus galloprovincialis

Interactions in context:
- [the compound co-treated with Diclofenac co-treated with Fluoxetine] results in decreased expression of CAT mRNA (PMID 24630142)

Effects on cell and tissue processes:
- [the compound co-treated with Diclofenac co-treated with Fluoxetine co-treated with Copper] results in increased glutathione derivative biosynthetic process, in Gills (PMID 24630142)
- [the compound co-treated with Diclofenac co-treated with Fluoxetine co-treated with Copper] results in increased glutathione derivative biosynthetic process, in Digestive System (PMID 24630142)
- [the compound co-treated with Diclofenac co-treated with Fluoxetine] results in increased glutathione derivative biosynthetic process, in Gills (PMID 24630142)
- [the compound co-treated with Diclofenac co-treated with Fluoxetine] results in increased glutathione derivative biosynthetic process, in Digestive System (PMID 24630142)
- [the compound co-treated with Diclofenac co-treated with Fluoxetine co-treated with Copper] results in increased glutathione metabolic process, in Digestive System (PMID 24630142)
- [the compound co-treated with Diclofenac co-treated with Fluoxetine] results in increased glutathione metabolic process, in Gills (PMID 24630142)
- [the compound co-treated with Diclofenac co-treated with Fluoxetine] results in increased glutathione metabolic process, in Digestive System (PMID 24630142)
- [the compound co-treated with Diclofenac co-treated with Fluoxetine co-treated with Copper] results in increased lipid oxidation, in Gills (PMID 24630142)
- [the compound co-treated with Diclofenac co-treated with Fluoxetine co-treated with Copper] results in increased lipid oxidation, in Digestive System (PMID 24630142)
- [the compound co-treated with Diclofenac co-treated with Fluoxetine] results in increased lipid oxidation, in Gills (PMID 24630142)
- [the compound co-treated with Diclofenac co-treated with Fluoxetine] results in increased lipid oxidation, in Digestive System (PMID 24630142)
- [the compound co-treated with Diclofenac co-treated with Fluoxetine co-treated with Copper] results in decreased positive regulation of catalase activity, in Gills (PMID 24630142)
- [the compound co-treated with Diclofenac co-treated with Fluoxetine] results in increased positive regulation of catalase activity, in Digestive System (PMID 24630142)
- [the compound co-treated with Diclofenac co-treated with Fluoxetine] results in increased positive regulation of superoxide dismutase activity, in Gills (PMID 24630142)
- [the compound co-treated with Diclofenac co-treated with Fluoxetine] results in increased positive regulation of superoxide dismutase activity, in Digestive System (PMID 24630142)
- [the compound co-treated with Diclofenac co-treated with Fluoxetine co-treated with Copper] results in increased positive regulation of vitellogenesis, in Gonads (PMID 24630142)
- [the compound co-treated with Diclofenac co-treated with Fluoxetine] results in increased positive regulation of vitellogenesis, in Gonads (PMID 24630142)

Compound: Ibuprofen (MeSH D007052)
